# Rap guanine nucleotide exchange factor 3
Class: enzyme
Family: Exchange proteins activated by cyclic AMP (EPACs)
Genes: human RAPGEF3; mouse Rapgef3; rat Rapgef3

Ligands:
1. CE3F4 (inhibitor, inhibition)
2. ESI-09 (inhibitor, inhibition; pIC50 5.5; human; PMID 23066090)